# Adrenomedullin receptor AM2 complex
Type: complex
Organism: Homo sapiens
Identifier: SIGNOR-C665
Members: RAMP3, CALCRL

Curated causal relations that act on it:
- ADM (Pro-adrenomedullin) up-regulates the activity of Adrenomedullin receptor AM2 complex (complex) by binding.
  Evidence (PMID 12196109; Homo sapiens): Adrenomedullin is a vascular tissue peptide and a member of the calcitonin family of peptides, which includes calcitonin, calcitonin-gene-related peptide (CGRP) and amylin. Its many biological actions are mediated via CGRP type 1 (CGRP(1)) receptors and by specific adrenomedullin receptors. Although the pharmacology of these receptors is distinct, they are both represented in molecular terms by the type II family G-protein-coupled receptor, calcitonin-receptor-like receptor (CRLR). The specificity here is defined by co-expression of receptor-activity-modifying proteins (RAMPs). CGRP(1) receptors are represented by CRLR and RAMP1, and specific adrenomedullin receptors by CRLR and RAMP2 or 3.
- CALCRL (Calcitonin gene-related peptide type 1 receptor) is a component of Adrenomedullin receptor AM2 complex (complex).
  Evidence (PMID 12196109; Homo sapiens): Adrenomedullin is a vascular tissue peptide and a member of the calcitonin family of peptides, which includes calcitonin, calcitonin-gene-related peptide (CGRP) and amylin. Its many biological actions are mediated via CGRP type 1 (CGRP(1)) receptors and by specific adrenomedullin receptors. Although the pharmacology of these receptors is distinct, they are both represented in molecular terms by the type II family G-protein-coupled receptor, calcitonin-receptor-like receptor (CRLR). The specificity here is defined by co-expression of receptor-activity-modifying proteins (RAMPs). CGRP(1) receptors are represented by CRLR and RAMP1, and specific adrenomedullin receptors by CRLR and RAMP2 or 3.
- RAMP3 (Receptor activity-modifying protein 3) is a component of Adrenomedullin receptor AM2 complex (complex).
  Evidence (PMID 12196109; Homo sapiens): Adrenomedullin is a vascular tissue peptide and a member of the calcitonin family of peptides, which includes calcitonin, calcitonin-gene-related peptide (CGRP) and amylin. Its many biological actions are mediated via CGRP type 1 (CGRP(1)) receptors and by specific adrenomedullin receptors. Although the pharmacology of these receptors is distinct, they are both represented in molecular terms by the type II family G-protein-coupled receptor, calcitonin-receptor-like receptor (CRLR). The specificity here is defined by co-expression of receptor-activity-modifying proteins (RAMPs). CGRP(1) receptors are represented by CRLR and RAMP1, and specific adrenomedullin receptors by CRLR and RAMP2 or 3.